# Obatoclax mesylate
Type: chemical
Organism: Homo sapiens
Identifier: CID:46930996

Targets:
Obatoclax mesylate (chemical) down-regulates the activity of BCL2 by chemical inhibition. PMID 23515850
Obatoclax mesylate (chemical) down-regulates BCL2 by chemical inhibition. Other
Obatoclax mesylate (chemical) down-regulates the activity of BCL2L1 by chemical inhibition. PMID 23515850
Obatoclax mesylate (chemical) down-regulates the activity of BCL2L2 by chemical inhibition. PMID 23515850
Obatoclax mesylate (chemical) down-regulates the activity of MCL1 by chemical inhibition. PMID 23515850